MetaCyc pathway: L-lysine degradation VI

3 reactions in ModelSEED biochemistry, ordered through shared intermediates.

1. rxn00317 | L-Lysine:2-oxoglutarate 6-aminotransferase | 2-Oxoglutarate + L-Lysine <=> L-Glutamate + Allysine | EC 2.6.1.36; dG'0 -0.5 +/- 0.6 kcal/mol (eQuilibrator)
2. rxn01664 | (S)-2-Amino-6-oxohexanoate hydro-lyase (spontaneous) | H2O + H+ + delta1-Piperideine-6-L-carboxylate <=> Allysine | EC 1.4.1.18
3. rxn21161 | RXN-8162.c | NADH + H+ + L-2-Aminoadipate => 2 H2O + NAD + delta1-Piperideine-6-L-carboxylate | EC 1.2.1.31

Classes: L-lysine Degradation; Proteinogenic Amino Acid Degradation; Amino Acid Degradation; Degradation/Utilization/Assimilation

Contained in: superpathway of L-lysine degradation